MNXR205428: reaction in the MetaNetX namespace

Reaction: (S)-carnitine (MNXM1105736) [side 1] + Cervonyl carnitine (MNXM8387) [side 2] = (S)-carnitine (MNXM1105736) [side 2] + Cervonyl carnitine (MNXM8387) [side 1]
Mass and charge balanced. Transport between compartments.
Compounds:
- (S)-carnitine (MNXM1105736; chebi:11060), C7H15NO3, charge 0, SMILES C[N+](C)(C)C[C@@H](O)CC(=O)[O-]
- Cervonyl carnitine (MNXM8387; chebi:171116), C29H45NO4, charge 0, SMILES CC/C=C/C/C=C/C/C=C/C/C=C/C/C=C/C/C=C/CCC(=O)OC(CC(=O)[O-])C[N+](C)(C)C

The same reaction in each source database:
- VMH HMR_2731: L-Carnitine [cytosol] + cervonyl carnitine [mitochondrion] => L-Carnitine [mitochondrion] + cervonyl carnitine [cytosol]
- VMH HMR_2869: L-Carnitine [cytosol] + cervonyl carnitine [endoplasmic reticulum] => cervonyl carnitine [cytosol] + L-Carnitine [endoplasmic reticulum]
